HudR (hudR, PA0253)

Organism: Pseudomonas aeruginosa PAO1
Location: Cytoplasmic
General function: regulation of transcription, DNA-templated
Specific function: sequence-specific DNA binding transcription factor activity

Gene Ontology:
Component: intracellular
Function: sequence-specific DNA binding transcription factor activity
Process: regulation of transcription, DNA-templated